IFN alpha signaling pathway(JAK1 TYK2 STAT3) ( IFN alpha signaling(JAK1 TYK2 STAT1 STAT2 STAT3) )

Organism: Homo sapiens
Source: INOH (Pathway Commons 12) MI0026981

Evidence (PubMed): 16681834, 15389589, 15561601

Steps in order:

Step 1: Binding
Equation: IFNAR-2 (IFNAR2) [integral component of plasma membrane] + IFNAR-1 [integral component of plasma membrane] + IFNalpha [extracellular] => IFNalpha:JAK1:IFNalphaR:TYK2 [plasma membrane]
Where:
  IFNAR-1: any of IFNAR1
  IFNalpha: any of IFNA5, IFNA21, IFNA7, IFNA10, IFNA2, IFNA1, IFNA16, IFNA4, IFNA6, IFNA17, IFNA14, IFNA8
  IFNalpha:JAK1:IFNalphaR:TYK2 = complex of IFNalpha, JAK1:IFNalphaR:TYK2 {form 1}
  JAK1:IFNalphaR:TYK2 {form 1} = complex of JAK1, IFNalphaR {form 2}, TYK2
  JAK1: any of JAK1
  IFNalphaR {form 2} = complex of IFNAR-2 (IFNAR2), IFNAR-1
  TYK2: any of TYK2
Evidence (PubMed): 12040185, 16681834
Leads to: step 2

Step 2: Autophosphorylation
Equation: TYK2 + JAK1 => TYK2_p {phosphorylated} + JAK1_p {phosphorylated}
Takes place in: extrinsic component of cytoplasmic side of plasma membrane
Where:
  TYK2_p: any of TYK2
  JAK1_p: any of JAK1
Evidence (PubMed): 15561601, 12040185, 15541651, 9287210
Leads to: step 3

Step 3: Phosphorylation
Equation: IFNAR-1 + IFNAR-2 (IFNAR2) => IFNAR-2_p (IFNAR2) {phosphorylated} + IFNAR-1_p {phosphorylated at 466}
Takes place in: integral component of plasma membrane
Catalysed by: TYK2_p {phosphorylated} [extrinsic component of cytoplasmic side of plasma membrane] | JAK1_p {phosphorylated} [extrinsic component of cytoplasmic side of plasma membrane]
Where:
  IFNAR-1_p: any of IFNAR1
Evidence (PubMed): 12040185, 9287210, 15561601
Leads to: step 4

Step 4: Binding
Equation: IFNAR-1_p {phosphorylated at 466} [integral component of plasma membrane] + STAT3 [cytosol] => JAK1:IFNalphaR:TYK2:STAT3 {form 1} [plasma membrane]
Where:
  STAT3: any of STAT3
  JAK1:IFNalphaR:TYK2:STAT3 {form 1} = complex of STAT3, JAK1_p {phosphorylated}, TYK2_p {phosphorylated}, IFNalphaR {form 1}
  IFNalphaR {form 1} = complex of IFNAR-2_p (IFNAR2) {phosphorylated}, IFNAR-1_p {phosphorylated at 466}
Evidence (PubMed): 14550502, 15561601
Leads to: step 5

Step 5: Phosphorylation
Equation: STAT3 => STAT3_p {phosphorylated at 705}
Takes place in: extrinsic component of cytoplasmic side of plasma membrane
Catalysed by: TYK2_p {phosphorylated} | JAK1_p {phosphorylated}
Where:
  STAT3_p: any of STAT3
Evidence (PubMed): 15561601
Leads to: step 6

Step 6: Dissociation
Equation: JAK1:IFNalphaR:TYK2:STAT3 {form 2} [plasma membrane] => JAK1:IFNalphaR:TYK2 {form 2} [plasma membrane] + STAT3_p {phosphorylated at 705} [cytosol]
Where:
  JAK1:IFNalphaR:TYK2:STAT3 {form 2} = complex of STAT3_p {phosphorylated at 705}, JAK1_p {phosphorylated}, TYK2_p {phosphorylated}, IFNalphaR {form 1}
  JAK1:IFNalphaR:TYK2 {form 2} = complex of TYK2_p {phosphorylated}, IFNalphaR {form 1}, JAK1_p {phosphorylated}
Evidence (PubMed): 15561601
Leads to: step 7

Step 7: Binding
Equation: STAT3_p {phosphorylated at 705} + STAT3_p {phosphorylated at 705} => STAT3 homodimer
Takes place in: cytosol
Where:
  STAT3 homodimer = complex of STAT3_p {phosphorylated at 705}, STAT3_p {phosphorylated at 705}
Evidence (PubMed): 12040185
Leads to: step 8

Step 8: Translocation
Equation: STAT3 homodimer [cytosol] => STAT3 homodimer [nucleus]
Evidence (PubMed): 12040185
Leads to: step 9, step 10

Step 9: Binding
Equation: STAT3 homodimer [nucleus] + SIE (IGS_0000019) (DNA) [chromatin] => STAT3 homodimer:SIE [nucleus]
Where:
  STAT3 homodimer:SIE = complex of STAT3 homodimer, SIE (IGS_0000019) (DNA)
Evidence (PubMed): 12040185

Step 10: Binding
Equation: GAS (IGS_0000018) (DNA) [chromatin] + STAT3 homodimer [nucleus] => STAT3 homodimer:GAS [nucleus]
Where:
  STAT3 homodimer:GAS = complex of GAS (IGS_0000018) (DNA), STAT3 homodimer
Evidence (PubMed): 12040185

Genes (19): IFNA1, IFNA10, IFNA14, IFNA16, IFNA17, IFNA2, IFNA21, IFNA4, IFNA5, IFNA6, IFNA7, IFNA8, IFNAR1, IFNAR2, IGS_0000018, IGS_0000019, JAK1, STAT3, TYK2